Drug: Bolandiol dipropionate (JAN/USAN)
KEGG drug D01461

[Properties]
  Formula: C24H36O4
  Exact mass: 388.2614
  Mol weight: 388.54

[Efficacy]
  Anabolic

[Class]
  Hormonal agent
  DG01590  Androgen receptor agonist
  DG01605  Anabolic steroid

[Classification]
  Drug groups > Hormonal agent > DG01590  Androgen receptor agonist > DG01605  Anabolic steroid

[Comment]
  Estren derivative

[Cross-references]
  CAS: 1986-53-4
  PubChem: 7848524
  LigandBox: D01461
  NIKKAJI: J7.842E
